MNXR131006: reaction in the MetaNetX namespace

Reaction: L-Isoleucinyl-D-phenylalanine (MNXM168134) = L-Isoleucinyl-L-phenylalanine (MNXM168135)
Not balanced or not checked.
Compounds:
- L-Isoleucinyl-D-phenylalanine (MNXM168134; sabiorkM:27301)
- L-Isoleucinyl-L-phenylalanine (MNXM168135; sabiorkM:27300)
EC numbers: 5.1.1

The same reaction in each source database:
- SABIO-RK 12014: L-Isoleucinyl-L-phenylalanine = L-Isoleucinyl-D-phenylalanine
